cob(I)alamin adenosyltransferase
KEGG ortholog K00798
Symbol: MMAB, pduO
EC: 2.5.1.17

Reactions catalysed:
* ATP + Cob(I)alamin <=> Triphosphate + Cobamide coenzyme (R01492)
* Cob(I)yrinate a,c diamide + ATP <=> Adenosyl cobyrinate a,c diamide + Triphosphate (R05220)
* ATP + Cobinamide <=> Triphosphate + Adenosyl cobinamide (R07268)
* 2 ATP + 2 Cob(II)yrinate a,c diamide + [Reduced NADPH---hemoprotein reductase] <=> 2 Triphosphate + 2 Adenosyl cobyrinate a,c diamide + [Oxidized NADPH---hemoprotein reductase] (R12184)

Pathways:
* Porphyrin metabolism (map00860)
* Metabolic pathways (map01100)
* Biosynthesis of cofactors (map01240)
* Cobalamin transport and metabolism (map04980)

Modules:
* Cobalamin biosynthesis, cobyrinate a,c-diamide => cobalamin (M00122)

Diseases:
* Methylmalonic aciduria (H00174)

Functional classification:
* Enzymes > 2. Transferases > 2.5  Transferring alkyl or aryl groups, other than methyl groups > 2.5.1  Transferring alkyl or aryl groups, other than methyl groups (only sub-subclass identified to date) > 2.5.1.17  corrinoid adenosyltransferase

Genes in model organisms:
* Homo sapiens (human): MMAB
* Mus musculus (house mouse): Mmab
* Caenorhabditis elegans (nematode): mmab-1
* Bacillus subtilis subsp. subtilis 168: yvqK
* Rattus norvegicus (rat): Mmab
* Danio rerio (zebrafish): mmab
* Mycobacterium tuberculosis H37Rv: Rv1314c
* Pseudomonas aeruginosa PAO1: PA4399

Cross-references:
* COG: COG2096
* GO: 0008817

References:
* Dobson CM et al. Identification of the gene responsible for the cblB complementation group of vitamin B12-dependent methylmalonic aciduria. Hum Mol Genet 11:3361-9 (2002) doi:10.1093/hmg/11.26.3361
